Fkbp1a-Ryr3 complex
Organism: Rattus norvegicus
Source: CORUM 5.0

Subunits:
Fkbp1a
Ryr3